Kinetic measurements of one enzymatic reaction
Pseudomonas fluorescens: cyclohexanone monooxygenase (EC 1.14.13.22). Source: Identifying determinants of NADPH specificity in Baeyer-Villiger monooxygenases (PMID 15153101).
  forward direction; recombinant; pH 9, 25 °C; concentration(Cyclohexanone) 0.0001 M, kcat 1.4 ± 0.1 s^-1, Km(NADH) 0.00042 ± 8e-05 M, kcat/Km(NADH) 3300 M^-1 s^-1
  forward direction

Reaction: NADH + H+ + O2 + Cyclohexanone <-> NAD+ + H2O + 6-Hexanolide (SABIO-RK)